Regulation of CDH11 mRNA translation by microRNAs

Organism: Homo sapiens
Source: Reactome R-HSA-9759811; GO: miRNA-mediated post-transcriptional gene silencing (GO:0035195)

Several microRNAs are implicated in posttranscriptional regulation of CDH11 gene expression. The diagram only shows microRNAs reported to downregulate CDH11 mRNA and/or protein levels by at least 2 studies, with at least one study providing human evidence, and at least one study providing mechanistic evidence in the form of luciferase reporter assay and/or formation of the microRNA-mRNA complex. For a more detailed description of criteria for microRNA annotation please refer to Huntely et al. 2016.
The following CDH11-targeting microRNAs are strongly supported by experimental evidence and directly shown in the diagram:
miR-200c-3p (Luo et al. 2013; Van der Goten et al. 2014)
miR-451a (Yamada et al. 2018; Wang et al. 2020; Wang et al. 2021)
The following microRNAs probably target CDH11, but additional evidence is needed to directly represent them in the diagram:
miR-103-2-5p (Gao et al. 2020)
miR-127-3p (Dong et al. 2021)
miR-148-5p (Kawagoe et al. 2020)
References, PMID: 25546151, 32572925, 32235846, 33574696, 33271553, 26917558, 29417701, 23497265, 32234673

Parent pathway: Regulation of CDH11 Expression and Function

Steps (the source gives no order; links and order are inferred where one step's product is used by another):

Reaction 1: miR-200c-3p binds CDH11 mRNA
Equation: miR-200c-3p RISC + CDH11 mRNA => miR-200c-3p RISC:CDH11 mRNA
Takes place in: cytosol
Based on the luciferase reporter assay, microRNA miR-200c-3p binds to the 3'UTR of CDH11 mRNA, which results in decreased levels of CDH11 mRNA. Upregulation of miR-200C-3p is associated with CDH11 mRNA downregulation in colonic epithelial cells, which may play a role in the pathogenesis of ulcerative colitis (Van der Goten et al. 2014). Downregulation of miR-200c-3p has been reported in invasive breast cancer cell lines where it is associated with upregulation of CDH11 mRNA (Luo et al. 2013).
As the 3'UTR is identical in the two human CDH11 splicing isoforms, both mRNA isoforms are shown as targets of miR-200c-3p, with the short variant annotated as a set candidate. Since miR-200c-3p reduces CDH11 mRNA level, the miR-200c-3p endonucleolytic RISC is annotated as a set member of the miR-200c-3p RISC set, while the miR-200c-3p nonendonucleolytic RISC is annotated as a set candidate. (Footnote: Two versions of RNA-induced silencing complex, RISC, exist: endonuleolytic and nonendonucleolytic. Endonucleolytic RISC cleaves the target mRNA, leading to reduction in both mRNA and protein levels. Nonendonuleolytic RISC does not cleave the target mRNA, but still interferes with translation, leading to reduced protein level of the target gene, but no change in the mRNA level. If the study Reactome is citing shows reduction of mRNA level off the target in the presence of miRNA, the involvement of an endonucleolytic RISC is certain. Hence, the endonucleolytic RISC is annotated either on its own if the involvement of a nonendonucleolytic RISC can be excluded, or as a set member if the involvement of a nonendonucleolytic RISC cannot be excluded. In the latter case, which is the most frequent scenario encountered in published studies, the corresponding nonendonucleolytic RISC is annotated as a candidate. If the experimental results show decreased protein level of the miRNA target gene but no change in the mRNA level, than only a nonendonucleolytic RISC is annotated. Please refer to the pathway "Gene Silencing by RNA" for additional details.)
Where:
  miR-200c-3p RISC = any of miR-200c-3p Endonucleolytic RISC, miR-200c-3p Nonendonucleolytic RISC
  miR-200c-3p Endonucleolytic RISC = complex of TNRC6 (GW182), MOV10, miR-200c-3p Endonucleolytic Minimal RISC
  TNRC6 (GW182) = any of TNRC6A, TNRC6B, TNRC6C
  miR-200c-3p Endonucleolytic Minimal RISC = complex of MIR200C, AGO2
  miR-200c-3p Nonendonucleolytic RISC = complex of TNRC6 (GW182), MOV10, Argonaute1/3/4:miR-200c-3p
  Argonaute1/3/4:miR-200c-3p = complex of MIR200C, Nonendonucleolytic Argonaute
  Nonendonucleolytic Argonaute = any of AGO1, AGO3, AGO4
  CDH11 mRNA = any of CDH11 canonical mRNA, CDH11 variant mRNA
  miR-200c-3p RISC:CDH11 mRNA = complex of miR-200c-3p RISC, CDH11 mRNA
References, PMID: 25546151, 23497265
Leads to: step 3, step 4

Reaction 2: miR-451a binds CDH11 mRNA
Equation: CDH11 mRNA + miR-451a RISC => miR-451a RISC:CDH11 mRNA
Takes place in: cytosol
Direct targeting of CDH11 mRNA by microRNA miR-451a was demonstrated in mouse, via a luciferase assay. Both miR-451a and the 3'UTR of CDH11 that miR-451a is predicted to bind to are conserved between human and mouse (Wang et al. 2020). Transfection of miR-451a into human bronchoepithelial cell line 116HBE results in reduction of CDH11 mRNA levels (Wang et al. 2020). Downregulation of CDH11 mRNA was observed in renal cancer cell lines transfected by miR-451a (Yamada et al. 2018). Expression levels of miR-451a and CDH11 mRNA are inversely correlated in CD4+ T lymphocytes of children with asthma (Wang et al. 2021).
As the 3'UTR is conserved between the two human CDH11 splicing isoforms, both mRNA isoforms are shown as targets of miR-451a, with the short variant, not present in mouse, annotated as a set candidate. Since miR-451a was shown to reduce CDH11 mRNA level in both human and mice, the miR-451a endonucleolytic RISC is annotated as a set member of the miR-451a RISC set, while the miR-451a nonendonucleolytic RISC is annotated as a set candidate. (Footnote: Two versions of RNA-induced silencing complex, RISC, exist: endonuleolytic and nonendonucleolytic. Endonucleolytic RISC cleaves the target mRNA, leading to reduction in both mRNA and protein levels. Nonendonuleolytic RISC does not cleave the target mRNA, but still interferes with translation, leading to reduced protein level of the target gene, but no change in the mRNA level. If the study Reactome is citing shows reduction of mRNA level off the target in the presence of miRNA, the involvement of an endonucleolytic RISC is certain. Hence, the endonucleolytic RISC is annotated either on its own if the involvement of a nonendonucleolytic RISC can be excluded, or as a set member if the involvement of a nonendonucleolytic RISC cannot be excluded. In the latter case, which is the most frequent scenario encountered in published studies, the corresponding nonendonucleolytic RISC is annotated as a candidate. If the experimental results show decreased protein level of the miRNA target gene but no change in the mRNA level, than only a nonendonucleolytic RISC is annotated. Please refer to the pathway "Gene Silencing by RNA" for additional details.)
Where:
  miR-451a RISC = any of miR-451a Endonucleolytic RISC, miR-451a Nonendonucleolytic RISC
  miR-451a Endonucleolytic RISC = complex of TNRC6 (GW182), miR-451a Endonucleolytic Minimal RISC, MOV10
  miR-451a Endonucleolytic Minimal RISC = complex of AGO2, miR-451a (MIR451A)
  miR-451a Nonendonucleolytic RISC = complex of TNRC6 (GW182), Argonaute1/3/4:miR-451a, MOV10
  Argonaute1/3/4:miR-451a = complex of miR-451a (MIR451A), Nonendonucleolytic Argonaute
  miR-451a RISC:CDH11 mRNA = complex of CDH11 mRNA, miR-451a RISC
References, PMID: 33271553, 29417701, 32234673
Follows, from another pathway: CDH11 nascent mRNA is spliced into the canonical splicing isoform (in Regulation of CDH11 gene transcription); CDH11 nascent mRNA is spliced into the variant splicing isoform (in Regulation of CDH11 gene transcription)
Leads to: step 3, step 4

Reaction 3: CDH11 variant mRNA is translated to CDH11 variant protein isoform
Equation: CDH11 variant mRNA [cytosol] => CDH11-2 [plasma membrane]
Inhibitors (-): miR-451a RISC:CDH11 mRNA [cytosol] (active unit: miR-451a (MIR451A)) | miR-200c-3p RISC:CDH11 mRNA [cytosol] (active unit: MIR200C)
The CDH11 variant mRNA encodes the 85 kDa CDH11 variant protein isoform (CDH11v or CDH11-2), 693 amino acids long. CDH11v includes the extracellular domain, with its five subdomains (ectodomains EC1-EC5), and two thirds of the transmembrane (TM) domain. It lacks the C-terminal third of the TM domain and the cytoplasmic (CP) domain (Okazaki et al. 1994, Kawaguchi et al. 1999).
CDH11 mRNA levels are downregulated by the microRNA miR-451a (Wang et al. 2020) and miR-200c-3p (Van der Goten et al. 2014). The 3'UTR sequence targeted by miR-451a and miR-200c-3p is present in both the canonical splicing isoform and the variant splicing isoform of CDH11.
References, PMID: 10320525, 25546151, 8163513, 32234673
Follows, from another pathway: CDH11 nascent mRNA is spliced into the variant splicing isoform (in Regulation of CDH11 gene transcription)

Reaction 4: CDH11 canonical mRNA is translated into CDH11 canonical protein isoform
Equation: CDH11 canonical mRNA [cytosol] => CDH11 [plasma membrane]
Inhibitors (-): miR-451a RISC:CDH11 mRNA [cytosol] (active unit: miR-451a (MIR451A)) | miR-200c-3p RISC:CDH11 mRNA [cytosol] (active unit: MIR200C)
The canonical CDH11 mRNA encodes the 120 kDa CDH11 protein isoform that is 796 amino acids long and consists of typical cadherin family domains: the extracellular domain, which consists of 5 subdomains (ectodomains EC1-EC5) that harbor putative glycosylation sites, the transmembrane domain (TM), and the cytoplasmic domain (CP) (Okazaki et al. 1994). CDH11 belongs to the type II cadherin family, with the Ca2+-binding HAV (histidine-alanine-valine) motif replaced with the QAV (glutamine-alanine-valine) motif (Kawaguchi et al. 1999).
CDH11 mRNA levels are downregulated by the microRNA miR-451a (Wang et al. 2020) and miR-200c-3p (Van der Goten et al. 2014). The 3'UTR sequence targeted by miR-451a and miR-200c-3p is present in both the canonical splicing isoform and the variant splicing isoform of CDH11.
References, PMID: 10320525, 25546151, 8163513, 32234673
Follows, from another pathway: CDH11 nascent mRNA is spliced into the canonical splicing isoform (in Regulation of CDH11 gene transcription)
Leads on, in another pathway, to: CDH11 associates with catenins (in Regulation of CDH11 function); Membrane-bound CDH11 is cleaved to produce secreted CDH11 isoform (in Regulation of CDH11 function)

Genes (11): AGO1, AGO2, AGO3, AGO4, CDH11, MIR200C, MIR451A, MOV10, TNRC6A, TNRC6B, TNRC6C